Caption: The main metabolic pathways related to soil compaction and N deficiency stress. (A) Amino acid metabolism pathway. (B) Lipid metabolism. (C) TCA cycle. (D) Flavonoid and isoflavone metabolic pathway. The color corresponds to the relative abundance of DAMs and fold-change of DEGs in the four comparisons of these pathways. Lower case letters indicate the set of genes involved in this regulatory pathway, as detailed in .
Paper: Integrated analyses of transcriptome and metabolome provides new insights into the primary and secondary metabolism in response to nitrogen deficiency and soil compaction stress in peanut roots. Liyu Yang, et al. Front Plant Sci. 2022;13:948742. PMC9554563, F10
Pathway figure: Integrated analyses of transcriptome and metabolome provides new insights into the primary and secondary metabolism in response to nitrogen deficiency and soil compaction stress in peanut roots
